Kinetic measurements of one enzymatic reaction
Apis mellifera: alpha-glucosidase (EC 3.2.1.20), Q17058. Source: Purification and substrate specificity of honeybee, Apis mellifera L., alpha-glucosidase III (PMID 11515546).
  - forward direction; rate law Michaelis-Menten; pH 5.5, 35 °C; kcat/Km(Kojibiose) 166 M^-1 s^-1, kcat 11.1 s^-1, concentration(unknown compound) 0.006 mg/ml, Vmax 0.02933 g/(s g, Km(Kojibiose) 0.067 M, concentration(Kojibiose) 0.01 to 0.04 M
Aspergillus nidulans: alpha-glucosidase (EC 3.2.1.20), agdB (Q9C1S7). Source: Novel alpha-glucosidase from Aspergillus nidulans with strong transglycosylation activity (PMID 11872475).
  - forward direction; tissue mycelium; rate law Michaelis-Menten; recombinant; pH 5.5, 45 °C; Km(Kojibiose) 0.0019 M, kcat/Km(Kojibiose) 5800 M^-1 s^-1, kcat 11 s^-1

Reaction: H2O + Kojibiose <-> 2 alpha-D-Glucose (SABIO-RK)
MetaNetX Reaction: MNXR130800